MNXR189994: reaction in the MetaNetX namespace

Reaction: a ganglioside GM1 (d18:1(4E)) (MNXM1105922) + N-acetylneuraminate (MNXM1106046) = a ganglioside GD1a (d18:1(4E)) (MNXM1105967) + H2O (WATER)
Not balanced or not checked.
Compounds:
- a ganglioside GM1 (d18:1(4E)) (MNXM1105922; chebi:77709), C56H95N3O31*, charge -1, SMILES [*]C(=O)N[C@@H](CO[C@@H]1O[C@H](CO)[C@@H](O[C@@H]2O[C@H](CO)[C@H](O[C@@H]3O[C@H](CO)[C@H](O)[C@H](O[C@@H]4O[C@H](CO)[C@H](O)[C@H](O)[C@H]4O)[C@H]3NC(C)=O)[C@H](O[C@]3(C(=O)[O-])C[C@H](O)[C@@H](NC(C)=O)[C@H]([C@H](O)[C@H](O)CO)O3)[C@H]2O)[C@H](O)[C@H]1O)[C@H](O)/C=C/CCCCCCCCCCCCC
- N-acetylneuraminate (MNXM1106046; chebi:35418), C11H18NO9, charge -1, SMILES CC(=O)N[C@H]1[C@H]([C@H](O)[C@H](O)CO)OC(O)(C(=O)[O-])C[C@@H]1O
- a ganglioside GD1a (d18:1(4E)) (MNXM1105967; chebi:78445), C67H111N4O39*, charge -2, SMILES [*]C(=O)N[C@@H](CO[C@@H]1O[C@H](CO)[C@@H](O[C@@H]2O[C@H](CO)[C@H](O[C@@H]3O[C@H](CO)[C@H](O)[C@H](O[C@@H]4O[C@H](CO)[C@H](O)[C@H](O[C@]5(C(=O)[O-])C[C@H](O)[C@@H](NC(C)=O)[C@H]([C@H](O)[C@H](O)CO)O5)[C@H]4O)[C@H]3NC(C)=O)[C@H](O[C@]3(C(=O)[O-])C[C@H](O)[C@@H](NC(C)=O)[C@H]([C@H](O)[C@H](O)CO)O3)[C@H]2O)[C@H](O)[C@H]1O)[C@H](O)/C=C/CCCCCCCCCCCCC
- H2O (WATER; mnx:WATER), H2O, charge 0, SMILES [H]O[H]

The same reaction in each source database:
- Rhea 47856: a ganglioside GD1a (d18:1(4E)) + H2O = a ganglioside GM1 (d18:1(4E)) + N-acetylneuraminate
